Operon: yigI
Species: Escherichia coli K-12 MG1655
Database: RegulonDB 14.5
Location: 4004230-4004697, reverse strand
Promoter sequences: the transcription start is the capital letter

Genes in order:
1. yigI (b3820): acyl-CoA thioesterase YigI

Transcription units:
- yigI, from promoter yigIp, start -27 from yigI, sequence ccgttagttatcccttcctaaagtagaaaccaacaacaaagaagcataaaatcaacatttCattaaccaatgaagtgtaag. Weak evidence.
